CALCOCO2: innate immunity interactions
Curated in InnateDB. Organism: Homo sapiens.

AES interacts with CALCOCO2 (physical association). two hybrid, PMID 25416956
AZI2 interacts with CALCOCO2 (physical association). coimmunoprecipitation, epithelial cell, embryonic kidney cell line, PMID 19820708; affinity chromatography technology, PMID 21903422
CALCOCO2 interacts with Azi2 (physical association). anti tag coimmunoprecipitation, epithelial cell, embryonic kidney cell line, PMID 19820708
CALCOCO2 interacts with MAP1LC3A (physical association). affinity chromatography technology, PMID 19820708
CALCOCO2 interacts with MAP1LC3C (physical association). anti tag coimmunoprecipitation, epithelial cell, embryonic kidney cell line, PMID 23022382; pull down, epithelial cell, embryonic kidney cell line, PMID 23022382; affinity chromatography technology, PMID 23022382
CALCOCO2 interacts with TBK1 (physical association). coimmunoprecipitation, epithelial cell, embryonic kidney cell line, PMID 19820708; affinity chromatography technology, PMID 21903422; affinity chromatography technology, PMID 19820708; anti tag coimmunoprecipitation, PMID 21903422
CALCOCO2 interacts with Tbkbp1 (physical association). anti tag coimmunoprecipitation, epithelial cell, embryonic kidney cell line, PMID 19820708
CALCOCO2 interacts with UBC (physical association). pull down, epithelial cell, embryonic kidney cell line, PMID 19285159; affinity chromatography technology, PMID 19820708; affinity chromatography technology, PMID 19285159; affinity chromatography technology, PMID 21890473; affinity chromatography technology, PMID 22053931; affinity chromatography technology, PMID 22505724; affinity chromatography technology, PMID 21963094; affinity chromatography technology, PMID 21906983; affinity chromatography technology, PMID 21139048; affinity chromatography technology, PMID 23000965; affinity chromatography technology, PMID 24816145; affinity chromatography technology, PMID 25147182
CALCOCO2 physically interacts with MAP1LC3C (physical interaction). nuclear magnetic resonance, PMID 23022382; fluorescence polarization spectroscopy, PMID 23022382; pull down, PMID 23022382
CALCOCO2 physically interacts with TRAF4 (physical interaction). two hybrid, PMID 16969126
CALCOCO2 physically interacts with UBC (physical interaction). protein array, PMID 19285159; pull down, PMID 19285159
Complex of 12 interactors (physical association). anti tag coimmunoprecipitation, epithelial cell, embryonic kidney cell line, PMID 21903422
Complex of 22 interactors (physical association). anti tag coimmunoprecipitation, epithelial cell, embryonic kidney cell line, PMID 21903422
Complex of 9 interactors (physical association). anti tag coimmunoprecipitation, epithelial cell, embryonic kidney cell line, PMID 21903422
IKBKE interacts with CALCOCO2 (physical association). coimmunoprecipitation, epithelial cell, embryonic kidney cell line, PMID 19820708
TAX1BP1 interacts with CALCOCO2 (physical association). coimmunoprecipitation, epithelial cell, cervical cancer cell line, PMID 17635994; affinity chromatography technology, PMID 17635994
TBKBP1 interacts with CALCOCO2 (physical association). coimmunoprecipitation, epithelial cell, embryonic kidney cell line, PMID 19820708; affinity chromatography technology, PMID 19820708; affinity chromatography technology, PMID 21903422